persistent, cytotoxicity (pleura or peritoneum) leads to Increased, inflammation
Key event relationship 1125, AOP-Wiki
Upstream event: persistent, cytotoxicity (pleura or peritoneum)
Downstream event: Increased, inflammation

Part of:
- Chronic cytotoxicity of the serous membrane leading to pleural/peritoneal mesotheliomas in the rat. (AOP 171)